ETNK2 (Homo sapiens): relations recorded in Recon X
These relations were computed from reaction records, so a cited paper may support only one of the underlying steps.

ETNK2 catalyses a step that follows the step catalysed by PTDSS2 [PMID 9642289, 11044454, 19014349, 19915674].
ETNK2 catalyses a step that precedes the step catalysed by ALDH1A3 [PMID 5498429]; ALDH3A1 [PMID 5498429]; ALDH3B1 [PMID 5498429]; ALDH3B2 [PMID 5498429]; PCYT2 [PMID 9083101, 11044454, 18583706, 19915674].
ETNK2 controls consumption of ethanolaminium(1+).
ETNK2 controls production of O-phosphonatoethanaminium(1-).